tRNA (adenine9-N1/guanine9-N1)-methyltransferase
KEGG ortholog K15566
Symbol: trm10
EC: 2.1.1.218, 2.1.1.221

[Functional classification]
* KEGG Orthology (KO) > Brite Hierarchies > Protein families: genetic information processing > Transfer RNA biogenesis
* Enzymes > 2. Transferases > 2.1  Transferring one-carbon groups > 2.1.1  Methyltransferases > 2.1.1.218  tRNA (adenine9-N1)-methyltransferase
* Enzymes > 2. Transferases > 2.1  Transferring one-carbon groups > 2.1.1  Methyltransferases > 2.1.1.221  tRNA (guanine9-N1)-methyltransferase
* Transfer RNA biogenesis > Prokaryotic type > tRNA modification factors > Methyltransferases

[Cross-references]
* COG: COG2419

[References]
* Kempenaers M et al. New archaeal methyltransferases forming 1-methyladenosine or 1-methyladenosine and 1-methylguanosine at position 9 of tRNA. Nucleic Acids Res 38:6533-43 (2010) PMID:20525789
